Pathway figure: Gastric acid secretion from parietal cells is mediated by a Ca2+ efflux channel in the tubulovesicle
Paper: Gastric acid secretion from parietal cells is mediated by a Ca2+ efflux channel in the tubulovesicle. Nirakar Sahoo, et al. Dev Cell. ;41(3):262-273.e6. PMC5497767, Fig. 7
Text mining of the figure suggests these Homo sapiens genes: ADCY4, ADCY6, ADCY7, PRKACA, ADCY9, ADCY3, ADCY10, ADCY1, ADCY8, PRKACB, MCOLN1, ADCY5, ADCY2, PRKAR1B, PRKACG, PRKAR1A, PRKAR2A, PRKAR2B

Caption: Activation of type 2 histamine receptor (H2Rs) in parietal cells by histamine induces cAMP-dependent PKA activation. Localized on TVs, ML1 may mediate a PKA-sensitive Ca2+ release pathway to trigger Ca2+-dependent fusion of TVs with each other and with apical membranes. Histamine-induced exocytosis of H+/K+-ATPase-enriched TVs toward lumen-facing apical membranes in a cAMP/PKA-dependent manner.
